C4a-C5a:*-S2a:C1b+O4a-C1b+O5a
KEGG reaction class RC00184 (atom-type changes at the reaction centre, the different atoms and the matched atoms)

Substrate-product pairs
  Long-chain aldehyde / Long-chain acyl-CoA
  Palmitoyl-CoA / Hexadecanal
  3-Oxopropane-1-sulfonate / 3-Sulfopropionyl-CoA
  Malonyl-CoA / 3-Oxopropanoate
  Propanoyl-CoA / Propanal
  Succinyl-CoA / Succinate semialdehyde
  Sulfoacetaldehyde / Sulfoacetyl-CoA
  L-2-Aminoadipate 6-semialdehyde / alpha-Aminoadipoyl-S-acyl enzyme
  Butanoyl-CoA / Butanal
  Long-chain aldehyde / [Protein]-S-(long-chain-acyl)-L-cysteine
  Long-chain aldehyde / Long-chain acyl-[acyl-carrier protein]

Reactions
  Long-chain aldehyde + CoA + NADP+ <=> Long-chain acyl-CoA + NADPH + H+ (R02620)
  Long-chain aldehyde <=> Primary alcohol (R13458)
  3-Oxopropane-1-sulfonate + CoA + NAD+ <=> 3-Sulfopropionyl-CoA + NADH + H+ (R13573)
  3-Oxopropanoate + CoA + NADP+ <=> Malonyl-CoA + NADPH + H+ (R00740)
  Propanal + NAD+ + CoA <=> Propanoyl-CoA + NADH + H+ (R09097)
  Succinyl-CoA + NADPH + H+ <=> Succinate semialdehyde + NADP+ + CoA (R09280)
  Sulfoacetaldehyde + CoA + NADP+ <=> Sulfoacetyl-CoA + NADPH + H+ (R09557)
  alpha-Aminoadipoyl-S-acyl enzyme + NADPH + H+ <=> L-2-Aminoadipate 6-semialdehyde + Holo-Lys2 + NADP+ (R04390)
  Butanal + CoA + NADP+ <=> Butanoyl-CoA + NADPH + H+ (R01173)
  Long-chain aldehyde + [Protein]-L-cysteine + NADP+ <=> [Protein]-S-(long-chain-acyl)-L-cysteine + NADPH + H+ (R10549)
  Long-chain aldehyde + Acyl-carrier protein + NADP+ <=> Long-chain acyl-[acyl-carrier protein] + NADPH + H+ (R09485)
  Hexadecanal + CoA + NAD+ <=> Palmitoyl-CoA + NADH + H+ (R01277)
  Long-chain aldehyde + Acyl-carrier protein + NAD+ <=> Long-chain acyl-[acyl-carrier protein] + NADH + H+ (R09484)
  Butanal + CoA + NAD+ <=> Butanoyl-CoA + NADH + H+ (R01172)

Pathways
  Cutin, suberine and wax biosynthesis (rn00073)
  Lysine biosynthesis (rn00300)
  Taurine and hypotaurine metabolism (rn00430)
  Sulfoquinovose metabolism (rn00566)
  Xylene degradation (rn00622)
  Propanoate metabolism (rn00640)
  Butanoate metabolism (rn00650)
  Other carbon fixation pathways (rn00720)
  Steroid degradation (rn00984)
  Metabolic pathways (rn01100)
  Biosynthesis of secondary metabolites (rn01110)
  Microbial metabolism in diverse environments (rn01120)
  Carbon metabolism (rn01200)
  Degradation of aromatic compounds (rn01220)

Orthologs
  acetaldehyde dehydrogenase (acetylating) [EC:1.2.1.10] (K00132)
  L-2-aminoadipate reductase [EC:1.2.1.95] (K00143)
  long-chain-fatty-acyl-CoA reductase [EC:1.2.1.50] (K03400)
  acetaldehyde dehydrogenase / alcohol dehydrogenase [EC:1.2.1.10 1.1.1.1] (K04072)
  acetaldehyde dehydrogenase [EC:1.2.1.10] (K04073)
  propionaldehyde dehydrogenase [EC:1.2.1.87] (K13922)
  malonyl-CoA reductase / 3-hydroxypropionate dehydrogenase (NADP+) [EC:1.2.1.75 1.1.1.298] (K14468)
  malonyl-CoA/succinyl-CoA reductase (NADPH) [EC:1.2.1.75 1.2.1.76] (K15017)
  succinyl-CoA reductase [EC:1.2.1.76] (K15038)
  sulfoacetaldehyde dehydrogenase [EC:1.2.1.81] (K15515)
  succinate-semialdehyde dehydrogenase [EC:1.2.1.76] (K18119)
  acetaldehyde/propanal dehydrogenase [EC:1.2.1.10 1.2.1.87] (K18366)
  fatty acyl-CoA reductase [EC:1.2.1.-] (K28140)
  3-sulfopropionaldehyde dehydrogenase [EC:1.2.1.-] (K28639)
  sulfoacetaldehyde dehydrogenase [EC:1.2.1.-] (K28647)
